Data on one enzyme class from the literature (BRENDA) (part 1 of 2)
Natural substrates and products in Fragaria x ananassa: catalyzes the formation of cinnamic acid and p-coumaric acid glucose esters during strawberry fruit ripening, experimental results suggest that FaGT2 is involved in the detoxification of xenobiotics in accordance to its induction by oxidative stress [Landmann 2007]; UDP-glucose + trans-cinnamate -> UDP + trans-cinnamoyl beta-D-glucoside [Gottardi 2017, Schulenburg 2016]; UDP-glucose + 2-coumarate -> UDP + 2-coumaroyl beta-D-glucoside [Schulenburg 2016]; UDP-glucose + 3,4-dimethoxycinnamate -> UDP + 3,4-dimethoxycinnamoyl beta-D-glucoside [Schulenburg 2016]; UDP-glucose + 3-coumarate -> UDP + 3-coumaroyl beta-D-glucoside [Schulenburg 2016]; UDP-glucose + 3-hydroxybenzoate -> UDP + 3-hydroxybenzoyl beta-D-glucoside [Schulenburg 2016]; UDP-glucose + 4-coumarate -> UDP + 4-coumaroyl beta-D-glucoside [Schulenburg 2016]; UDP-glucose + 4-hydroxybenzoate -> UDP + 4-hydroxybenzoyl beta-D-glucoside [Schulenburg 2016]; UDP-glucose + caffeate -> UDP + caffeoyl beta-D-glucoside [Schulenburg 2016]; UDP-glucose + ferulate -> UDP + feruloyl beta-D-glucoside [Schulenburg 2016]; UDP-glucose + gallate -> UDP + galloyl beta-D-glucoside [Schulenburg 2016]; UDP-glucose + gentisate -> UDP + gentisoyl beta-D-glucoside [Schulenburg 2016]; UDP-glucose + protocatechuate -> UDP + protocatechuoyl beta-D-glucoside [Schulenburg 2016]; UDP-glucose + salicylate -> UDP + salicoyl beta-D-glucoside [Schulenburg 2016]; UDP-glucose + sinapate -> UDP + sinapoyl beta-D-glucoside [Schulenburg 2016]; UDP-glucose + sorbate -> UDP + sorboyl beta-D-glucoside [Schulenburg 2016]; UDP-glucose + syringate -> UDP + syringoyl beta-D-glucoside [Schulenburg 2016]; UDP-glucose + vanillate -> UDP + vanilloyl beta-D-glucoside [Schulenburg 2016]
Substrates and products in Fragaria x ananassa: 3,4-dimethoxycinnamic acid + UDP-glucose -> UDP + 3,4-dimethoxycinnamoyl-beta-D-glucoside [Lunkenbein 2006]; 3-aminobenzoic acid + UDP-glucose -> UDP + 3-aminobenzoyl-beta-D-glucoside [Lunkenbein 2006]; 3-hydroxybenzoic acid + UDP-glucose -> UDP + 1-O-(3-hydroxybenzoyl)-beta-D-glucopyranose [Lunkenbein 2006]; 4-aminobenzoic acid + UDP-glucose -> UDP + 4-aminobenzoyl-beta-D-glucoside [Lunkenbein 2006]; 5-hydroxyferulic acid + UDP-glucose -> UDP + 5-hydroxyferuloyl-beta-D-glucoside [Lunkenbein 2006]; benzoic acid + UDP-glucose -> UDP + benzoyl-beta-D-glucoside [Lunkenbein 2006]; caffeic acid + UDP-glucose -> UDP + caffeoyl-beta-D-glucoside [Lunkenbein 2006]; cinnamic acid + UDP-glucose -> UDP + cinnamoyl-beta-D-glucoside [Lunkenbein 2006]; ferulic acid + UDP-glucose -> UDP + feruloyl-beta-D-glucoside [Lunkenbein 2006]; only compounds containing a carboxylic group and an aromatic ring structure are accepted as substrates. Substituents at the aromatic ring are tolerated as long as they are not located in the ortho position. [Lunkenbein 2006]; p-coumaric acid + UDP-glucose -> UDP + p-coumaroyl-beta-D-glucoside [Lunkenbein 2006]; p-hydroxybenzoic acid + UDP-glucose -> UDP + 4-hydroxybenzoyl-beta-D-glucoside [Lunkenbein 2006]; phenylbutyric acid + UDP-glucose -> UDP + phenylbutyryl-beta-D-glucoside [Lunkenbein 2006]; phenylpropionic acid + UDP-glucose -> UDP + phenylpropionyl-beta-D-glucoside [Lunkenbein 2006]; sinapic acid + UDP-glucose -> UDP + sinapoyl-beta-D-glucoside [Lunkenbein 2006]; vanillic acid + UDP-glucose -> UDP + vannilyl-beta-D-glucoside [Lunkenbein 2006]; 2,2-bis(4-chlorophenyl) acetic acid + UDP-glucose -> ? [Landmann 2007]; 2,4,5-trichlorophenol + UDP-glucose -> ? (225% of the activity with cinnamic acid) [Landmann 2007]; 2,4-dichlorophenoxyacetic acid + UDP-glucose -> ? [Landmann 2007]; 2,5-dimethyl-4-hydroxy-3[2H]-furanone + UDP-glucose -> ? [Landmann 2007]; 3,5-dichloro-4-hydroxybenzoic acid + UDP-glucose -> ? (102% of the activity with cinnamic acid) [Landmann 2007]; 4-chlorocinnamic acid + UDP-glucose -> ? (56% of the activity with cinnamic acid) [Landmann 2007]; anthranilic acid + UDP-glucose -> ? (11% of the activity with cinnamic acid) [Landmann 2007]; cinnamic acid + UDP-glucose -> UDP + cinnamoyl-beta-D-glucoside (100% of activity) [Landmann 2007]; most of the substrates also tested in plants by injecting the substance into fresh ripe strawberries [Landmann 2007]; nicotinic acid + UDP-glucose -> ? (5% of the activity with cinnamic acid) [Landmann 2007]
Substrates and products in Fragaria x ananassa: sorbic acid + UDP-glucose -> ? (126% of the activity with cinnamic acid) [Landmann 2007]; trans-2-hexenoic acid + UDP-glucose -> ? (12% of the activity with cinnamic acid) [Landmann 2007]; trans-3-(2-furyl)acrylic acid + UDP-glucose -> ? (94% of the activity with cinnamic acid) [Landmann 2007]; trans-3-(3-pyridyl)acrylic acid + UDP-glucose -> ? (9% of the activity with cinnamic acid) [Landmann 2007]; the enzyme shows substrate promiscuity as it forms glucose esters of a variety of (hydroxyl)benzoic and (hydroxyl)cinnamic acids [Gottardi 2017, Schulenburg 2016]; the enzyme shows substrate promiscuity as it forms glucose esters of a variety of (hydroxyl)benzoic and (hydroxyl)cinnamic acids. Substrate specificity, overview [Schulenburg 2016]
Metals and ions in Fragaria x ananassa: Cu2+ (the addition of 1 mM leads to a loss of 30% to 50%, the addition to 10 mM causes a loss of more than 90% of activity) [Lunkenbein 2006]; Fe2+ (the addition of 1 mM leads to a loss of 30% to 50%, the addition to 10 mM causes a loss of more than 60% of activity) [Lunkenbein 2006]; Mg2+ (has no effect at 10 mM) [Lunkenbein 2006]; Mn2+ (the addition to 10 mM causes a loss of 30% of activity) [Lunkenbein 2006]; Zn2+ (the addition of 1 mM leads to a loss of 30% to 50%, the addition to 10 mM causes a loss of more than 90% of activity) [Lunkenbein 2006]; Mg2+ (required, highest activity at 25-50 mM) [Landmann 2007]
KM in Fragaria x ananassa: 0.0808 mM for UDP-glucose (with cinnamic acid) [Lunkenbein 2006]; 0.108 mM for 3,4-dimethoxycinnamic acid [Lunkenbein 2006]; 0.3002 mM for Sinapic acid [Lunkenbein 2006]; 0.3157 mM for 5-hydroxyferulic acid [Lunkenbein 2006]; 0.3569 mM for Cinnamic acid [Lunkenbein 2006]; 0.3585 mM for ferulic acid [Lunkenbein 2006]; 0.4112 mM for phenylpropionic acid [Lunkenbein 2006]; 0.431 mM for phenylbutyric acid [Lunkenbein 2006]; 0.4371 mM for 4-Aminobenzoic acid [Lunkenbein 2006]; 0.4644 mM for 3-Hydroxybenzoic acid [Lunkenbein 2006]; 0.4882 mM for 3-aminobenzoic acid [Lunkenbein 2006]; 0.5026 mM for benzoic acid [Lunkenbein 2006]; 0.5153 mM for vanillic acid [Lunkenbein 2006]; 0.6035 mM for p-coumaric acid [Lunkenbein 2006]; 0.6424 mM for p-hydroxybenzoic acid [Lunkenbein 2006]; 0.7077 mM for caffeic acid [Lunkenbein 2006]; 0.58 mM for 4-chlorocinnamic acid (pH 8.0, 21°C) [Landmann 2007]; 0.73 mM for Cinnamic acid (pH 8.0, 21°C) [Landmann 2007]; 0.93 mM for trans-3-(3-pyridyl)acrylic acid (pH 8.0, 21°C) [Landmann 2007]; 1.14 mM for 2,4,5-Trichlorophenol (pH 8.0, 21°C) [Landmann 2007]; 1.33 mM for trans-3-(2-furyl)acrylic acid (pH 8.0, 21°C) [Landmann 2007]; 2.74 mM for anthranilic acid (pH 8.0, 21°C) [Landmann 2007]; 2.75 mM for nicotinic acid (pH 8.0, 21°C) [Landmann 2007]; 2.85 mM for 3,5-dichloro-4-hydroxybenzoic acid (pH 8.0, 21°C) [Landmann 2007]; 3.23 mM for sorbic acid (pH 8.0, 21°C) [Landmann 2007]; 5.76 mM for trans-2-hexenoic acid (pH 8.0, 21°C) [Landmann 2007]; 0.035 mM for sinapate (recombinant enzyme, pH 7.0, 30°C) [Schulenburg 2016]; 0.045 mM for sinapate (recombinant enzyme, pH 7.0, 30°C) [Schulenburg 2016]; 0.094 mM for vanillate (recombinant enzyme, pH 7.0, 30°C) [Schulenburg 2016]; 0.096 mM for gallate (recombinant enzyme, pH 7.0, 30°C) [Schulenburg 2016]; 0.262 mM for syringate (recombinant enzyme, pH 7.0, 30°C) [Schulenburg 2016]; 0.315 mM for 4-hydroxybenzoate (recombinant enzyme, pH 7.0, 30°C) [Schulenburg 2016]; 0.364 mM for vanillate (recombinant enzyme, pH 7.0, 30°C) [Schulenburg 2016]; 0.378 mM for UDP-glucose (recombinant enzyme, pH 7.0, 30°C) [Schulenburg 2016]; 0.515 mM for 4-hydroxybenzoate (recombinant enzyme, pH 7.0, 30°C) [Schulenburg 2016]; 0.518 mM for syringate (recombinant enzyme, pH 7.0, 30°C) [Schulenburg 2016]; 0.529 mM for UDP-glucose (recombinant enzyme, pH 7.0, 30°C) [Schulenburg 2016]
kcat in Fragaria x ananassa: 0.5 s-1 for 4-hydroxybenzoate (recombinant enzyme, pH 7.0, 30°C) [Schulenburg 2016]; 0.5 s-1 for syringate (recombinant enzyme, pH 7.0, 30°C) [Schulenburg 2016]; 0.7 s-1 for sinapate (recombinant enzyme, pH 7.0, 30°C) [Schulenburg 2016]; 0.8 s-1 for gallate (recombinant enzyme, pH 7.0, 30°C) [Schulenburg 2016]; 0.9 s-1 for vanillate (recombinant enzyme, pH 7.0, 30°C) [Schulenburg 2016]; 1.2 s-1 for sinapate (recombinant enzyme, pH 7.0, 30°C) [Schulenburg 2016]; 1.8 s-1 for syringate (recombinant enzyme, pH 7.0, 30°C) [Schulenburg 2016]; 2 s-1 for 4-hydroxybenzoate (recombinant enzyme, pH 7.0, 30°C) [Schulenburg 2016]; 2.1 s-1 for vanillate (recombinant enzyme, pH 7.0, 30°C) [Schulenburg 2016]; 3.8 s-1 for UDP-glucose (recombinant enzyme, pH 7.0, 30°C) [Schulenburg 2016]; 4.5 s-1 for UDP-glucose (recombinant enzyme, pH 7.0, 30°C) [Schulenburg 2016]
kcat/KM in Fragaria x ananassa: 5.77 mM-1 s-1 for vanillate (recombinant enzyme, pH 7.0, 30°C) [Schulenburg 2016]; 6.35 mM-1 s-1 for 4-hydroxybenzoate (recombinant enzyme, pH 7.0, 30°C) [Schulenburg 2016]; 6.87 mM-1 s-1 for syringate (recombinant enzyme, pH 7.0, 30°C) [Schulenburg 2016]; 8.33 mM-1 s-1 for gallate (recombinant enzyme, pH 7.0, 30°C) [Schulenburg 2016]; 8.51 mM-1 s-1 for UDP-glucose (recombinant enzyme, pH 7.0, 30°C) [Schulenburg 2016]; 9.57 mM-1 s-1 for vanillate (recombinant enzyme, pH 7.0, 30°C) [Schulenburg 2016]; 9.66 mM-1 s-1 for syringate (recombinant enzyme, pH 7.0, 30°C) [Schulenburg 2016]; 9.71 mM-1 s-1 for 4-hydroxybenzoate (recombinant enzyme, pH 7.0, 30°C) [Schulenburg 2016]; 10.05 mM-1 s-1 for UDP-glucose (recombinant enzyme, pH 7.0, 30°C) [Schulenburg 2016]; 15.56 mM-1 s-1 for sinapate (recombinant enzyme, pH 7.0, 30°C) [Schulenburg 2016]; 34.29 mM-1 s-1 for sinapate (recombinant enzyme, pH 7.0, 30°C) [Schulenburg 2016]
Specific activity in Fragaria x ananassa: Vmax is 2.34 nkat/mg for cinnamic acid, 2.69 nkat/mg for p-coumaric acid, 2.59 nkat/mg for caffeic acie, 1.65 nkat/mg for ferulic acid, 2.24 nkat/mg for 5-hydroxyferulic acid, 1.21 nkat/mg for sinapic acid, 1.08 nkat/mg for benzoic acid, 1.05 nkat/mg for 3-hydroxybenzoic acid, 0.77 nkat/mg for p-hydroxybenzoic acid, 1.69 nkat/mg for vanillic acid, 0.68 nkat/mg for 3,4-dimethoxycinnamic acid, 0.17 nkat/mg for phenylpropionic acid, 0.22 nkat/mg for phenylbutyric acid, 0.75 nkat/mg for 3-aminobenzoic acid, 1.73 nkat/mg for 4-aminobenzoic acid and 4.88 nkat/mg for UDP-glucose (with cinnamic acid). Enzyme activity is assayed in 100 mM Tris-HCL buffer, pH 8.0, containing 5 mM 2-mercaptoethanol, 10% glycerol, and 5 mM sodium disulfite. The aglycon concentration is varied from 2 microM to 2 mM, at constant (5 mM) UDP-Glc concentration at 21°C. [Lunkenbein 2006]
Function in Fragaria x ananassa: physiological function (the enzyme catalyzes the formation of 1-O-galloyl-beta-D-glucopyranose (beta-glucogallin) the precursor of ellagitannin biosynthesis) [Gottardi 2017, Schulenburg 2016]
Source tissue in Fragaria x ananassa: flower (FaGT2 mRNA is detectable in flowers) [Lunkenbein 2006]; fruit (at different ripening stages, the amount of FaGT2 mRNA increases strongly along the fruit-ripening stages, with maximal expression value in fully ripe red fruit.) [Lunkenbein 2006]; leaf (FaGT2 mRNA is barely detectable in leaves) [Lunkenbein 2006]; petiole (FaGT2 mRNA is detectable in petioles) [Lunkenbein 2006]; root (FaGT2 mRNA is barely detectable in roots) [Lunkenbein 2006]; fruit (green immature strawberry fruits are the main source of gallic acid, beta-glucogallin, and ellagic acid in accordance with the highest GT2 gene expression levels) [Gottardi 2017]
Variants in Fragaria x ananassa: transgenic strawberry plants expressing the FaGT2 gene in antisense orientation under the control of the cauliflower mosaic virus 35S promotor. Two of the transgenic strawberry lines contain reduced levels of cinnamoyl- and p-coumaroyl-D-glucose in comparison with the control group. The mutants do not significantly differ in the concentration of caffeoyl-, feruloyl-, and p-hydroxylbenzoyl-D-glucose, when compared with controls. [Lunkenbein 2006]; production of trans-cinnamic acid (tCA) and hydrocinnamyl alcohol (HcinOH) in transgenic Saccharomyces cerevisiae strain MGY0.06 expressing phenylalanine ammonia lyase (PAL, from Photorhabdus luminescens) and an aryl carboxylic acid reductase, as well as UDP-glucose:cinnamate glucosyltransferase FaGT2 from from Fragaria ananassa. Overview of the heterologous pathway. Optimisation of the biosynthesis pathway for tCA and HcinOH production [Gottardi 2017]
Molecular weight in Fragaria x ananassa: 61400 Da (estimated molecular mass) [Lunkenbein 2006]; 65000 Da (FaGT2 fusion protein, SDS-PAGE) [Lunkenbein 2006]
pH optimum in Fragaria x ananassa: 8-8.5 [Lunkenbein 2006]; 7 (assay at) [Schulenburg 2016]
Temperature optimum in Fragaria x ananassa: 21 °C [Lunkenbein 2006]; 30 °C (assay at) [Schulenburg 2016]
Cloning in Fragaria x ananassa: expressed in Escherichia coli BL21 (DE3) pLysS [Lunkenbein 2006]; His-tag fusion protein expressed in Escherichia coli BL21(DE3)pLysS [Landmann 2007]; gene GT2, recombinant expression in Saccharomyces cerevisiae strain CEN.PK113-7D, coexpression with phenylalanine ammonia lyase (PAL, from Photorhabdus luminescens) and an aryl carboxylic acid reductase, resulting in strain MGY0.06 [Gottardi 2017]; gene GT2, recombinant expression of GST-tagged enzyme in Escherichia coli strain BL21(DE3) pLysS [Schulenburg 2016]; gene GT5, recombinant expression of GST-tagged enzyme in Escherichia coli strain BL21(DE3) pLysS [Schulenburg 2016]
Purification in Fragaria x ananassa: recombinant protein using His-tag [Landmann 2007]; recombinant GST-tagged enzyme from Escherichia coli strain BL21(DE3) pLysS by glutathione affinity chromatography [Schulenburg 2016]
Application in Fragaria x ananassa: synthesis (trans-cinnamic acid (tCA) and hydrocinnamyl alcohol (HcinOH) are valuable aromatic compounds with applications in the flavour, fragrance and cosmetic industry. Production in transgenic Saccharomyces cerevisiae strain strain MGY0.06 expressing phenylalanine ammonia lyase (PAL, from Photorhabdus luminescens) and an aryl carboxylic acid reductase, as well as UDP-glucose:cinnamate glucosyltransferase FaGT2 from from Fragaria ananassa. Overview of the heterologous pathway) [Gottardi 2017]; nutrition (GT2 enzymes might contribute to the production of ellagic acid/ellagitannins in strawberry and raspberry, and are useful to develop strawberry fruit with additional health benefits and for the biotechnological production of bioactive polyphenols) [Schulenburg 2016]; synthesis (GT2 enzymes might contribute to the production of ellagic acid/ellagitannins in strawberry and raspberry, and are useful to develop strawberry fruit with additional health benefits and for the biotechnological production of bioactive polyphenols) [Schulenburg 2016]
Natural substrates and products in Fragaria vesca: UDP-glucose + 2-coumarate -> UDP + 2-coumaroyl beta-D-glucoside [Schulenburg 2016]; UDP-glucose + 3,4-dimethoxycinnamate -> UDP + 3,4-dimethoxycinnamoyl beta-D-glucoside [Schulenburg 2016]; UDP-glucose + 3-coumarate -> UDP + 3-coumaroyl beta-D-glucoside [Schulenburg 2016]; UDP-glucose + 3-hydroxybenzoate -> UDP + 3-hydroxybenzoyl beta-D-glucoside [Schulenburg 2016]; UDP-glucose + 4-coumarate -> UDP + 4-coumaroyl beta-D-glucoside [Schulenburg 2016]; UDP-glucose + 4-hydroxybenzoate -> UDP + 4-hydroxybenzoyl beta-D-glucoside [Schulenburg 2016]; UDP-glucose + caffeate -> UDP + caffeoyl beta-D-glucoside [Schulenburg 2016]; UDP-glucose + ferulate -> UDP + feruloyl beta-D-glucoside [Schulenburg 2016]; UDP-glucose + gallate -> UDP + galloyl beta-D-glucoside [Schulenburg 2016]; UDP-glucose + gentisate -> UDP + gentisoyl beta-D-glucoside [Schulenburg 2016]; UDP-glucose + protocatechuate -> UDP + protocatechuoyl beta-D-glucoside [Schulenburg 2016]; UDP-glucose + salicylate -> UDP + salicoyl beta-D-glucoside [Schulenburg 2016]; UDP-glucose + sinapate -> UDP + sinapoyl beta-D-glucoside [Schulenburg 2016]; UDP-glucose + sorbate -> UDP + sorboyl beta-D-glucoside [Schulenburg 2016]; UDP-glucose + syringate -> UDP + syringoyl beta-D-glucoside [Schulenburg 2016]; UDP-glucose + trans-cinnamate -> UDP + trans-cinnamoyl beta-D-glucoside [Schulenburg 2016]; UDP-glucose + vanillate -> UDP + vanilloyl beta-D-glucoside [Schulenburg 2016]
Substrates and products in Fragaria vesca: the enzyme shows substrate promiscuity as it forms glucose esters of a variety of (hydroxyl)benzoic and (hydroxyl)cinnamic acids. Substrate specificity, overview [Schulenburg 2016]
KM in Fragaria vesca: 0.232 mM for gallate (recombinant enzyme, pH 7.0, 30°C) [Schulenburg 2016]; 0.318 mM for UDP-glucose (recombinant enzyme, pH 7.0, 30°C) [Schulenburg 2016]
kcat in Fragaria vesca: 1.1 s-1 for gallate (recombinant enzyme, pH 7.0, 30°C) [Schulenburg 2016]; 2.2 s-1 for UDP-glucose (recombinant enzyme, pH 7.0, 30°C) [Schulenburg 2016]
kcat/KM in Fragaria vesca: 4.74 mM-1 s-1 for gallate (recombinant enzyme, pH 7.0, 30°C) [Schulenburg 2016]; 6.92 mM-1 s-1 for UDP-glucose (recombinant enzyme, pH 7.0, 30°C) [Schulenburg 2016]
Function in Fragaria vesca: physiological function (the enzyme catalyzes the formation of 1-O-galloyl-beta-D-glucopyranose (beta-glucogallin) the precursor of ellagitannin biosynthesis) [Schulenburg 2016]
pH optimum in Fragaria vesca: 7 (assay at) [Schulenburg 2016]
Temperature optimum in Fragaria vesca: 30 °C (assay at) [Schulenburg 2016]
Cloning in Fragaria vesca: gene GT2, recombinant expression of GST-tagged enzyme in Escherichia coli strain BL21(DE3) pLysS [Schulenburg 2016]
Purification in Fragaria vesca: recombinant GST-tagged enzyme from Escherichia coli strain BL21(DE3) pLysS by glutathione affinity chromatography [Schulenburg 2016]
Application in Fragaria vesca: nutrition (GT2 enzymes might contribute to the production of ellagic acid/ellagitannins in strawberry and raspberry, and are useful to develop strawberry fruit with additional health benefits and for the biotechnological production of bioactive polyphenols) [Schulenburg 2016]; synthesis (GT2 enzymes might contribute to the production of ellagic acid/ellagitannins in strawberry and raspberry, and are useful to develop strawberry fruit with additional health benefits and for the biotechnological production of bioactive polyphenols) [Schulenburg 2016]
Natural substrates and products in Rubus idaeus: UDP-glucose + 2-coumarate -> UDP + 2-coumaroyl beta-D-glucoside [Schulenburg 2016]; UDP-glucose + 3,4-dimethoxycinnamate -> UDP + 3,4-dimethoxycinnamoyl beta-D-glucoside [Schulenburg 2016]; UDP-glucose + 3-coumarate -> UDP + 3-coumaroyl beta-D-glucoside [Schulenburg 2016]; UDP-glucose + 3-hydroxybenzoate -> UDP + 3-hydroxybenzoyl beta-D-glucoside [Schulenburg 2016]; UDP-glucose + 4-coumarate -> UDP + 4-coumaroyl beta-D-glucoside [Schulenburg 2016]; UDP-glucose + 4-hydroxybenzoate -> UDP + 4-hydroxybenzoyl beta-D-glucoside [Schulenburg 2016]; UDP-glucose + caffeate -> UDP + caffeoyl beta-D-glucoside [Schulenburg 2016]; UDP-glucose + ferulate -> UDP + feruloyl beta-D-glucoside [Schulenburg 2016]; UDP-glucose + gallate -> UDP + galloyl beta-D-glucoside [Schulenburg 2016]; UDP-glucose + gentisate -> UDP + gentisoyl beta-D-glucoside [Schulenburg 2016]; UDP-glucose + protocatechuate -> UDP + protocatechuoyl beta-D-glucoside [Schulenburg 2016]; UDP-glucose + salicylate -> UDP + salicoyl beta-D-glucoside [Schulenburg 2016]; UDP-glucose + sinapate -> UDP + sinapoyl beta-D-glucoside [Schulenburg 2016]; UDP-glucose + sorbate -> UDP + sorboyl beta-D-glucoside [Schulenburg 2016]; UDP-glucose + syringate -> UDP + syringoyl beta-D-glucoside [Schulenburg 2016]; UDP-glucose + trans-cinnamate -> UDP + trans-cinnamoyl beta-D-glucoside [Schulenburg 2016]; UDP-glucose + vanillate -> UDP + vanilloyl beta-D-glucoside [Schulenburg 2016]
Substrates and products in Rubus idaeus: the enzyme shows substrate promiscuity as it forms glucose esters of a variety of (hydroxyl)benzoic and (hydroxyl)cinnamic acids. Substrate specificity, overview [Schulenburg 2016]
KM in Rubus idaeus: 0.08 mM for gallate (recombinant enzyme, pH 7.0, 30°C) [Schulenburg 2016]; 0.417 mM for UDP-glucose (recombinant enzyme, pH 7.0, 30°C) [Schulenburg 2016]
kcat in Rubus idaeus: 1.6 s-1 for gallate (recombinant enzyme, pH 7.0, 30°C) [Schulenburg 2016]; 6.6 s-1 for UDP-glucose (recombinant enzyme, pH 7.0, 30°C) [Schulenburg 2016]
kcat/KM in Rubus idaeus: 15.83 mM-1 s-1 for UDP-glucose (recombinant enzyme, pH 7.0, 30°C) [Schulenburg 2016]; 20 mM-1 s-1 for gallate (recombinant enzyme, pH 7.0, 30°C) [Schulenburg 2016]
Function in Rubus idaeus: physiological function (the enzyme catalyzes the formation of 1-O-galloyl-beta-D-glucopyranose (beta-glucogallin) the precursor of ellagitannin biosynthesis) [Schulenburg 2016]
pH optimum in Rubus idaeus: 7 (assay at) [Schulenburg 2016]
Temperature optimum in Rubus idaeus: 30 °C (assay at) [Schulenburg 2016]
Cloning in Rubus idaeus: gene GT2, recombinant expression of GST-tagged enzyme in Escherichia coli strain BL21(DE3) pLysS [Schulenburg 2016]
Purification in Rubus idaeus: recombinant GST-tagged enzyme from Escherichia coli strain BL21(DE3) pLysS by glutathione affinity chromatography [Schulenburg 2016]
Application in Rubus idaeus: nutrition (GT2 enzymes might contribute to the production of ellagic acid/ellagitannins in strawberry and raspberry, and are useful to develop strawberry fruit with additional health benefits and for the biotechnological production of bioactive polyphenols) [Schulenburg 2016]; synthesis (GT2 enzymes might contribute to the production of ellagic acid/ellagitannins in strawberry and raspberry, and are useful to develop strawberry fruit with additional health benefits and for the biotechnological production of bioactive polyphenols) [Schulenburg 2016]
Natural substrates and products in Ipomoea batatas: UDP-alpha-D-glucose + cinnamate -> UDP + 1-O-cinnamoyl-beta-D-glucose (involved in biosynthesis of chlorogenic acid in root of Ipomoea batatas) [Shimizu 1984]
Substrates and products in Ipomoea batatas: UDP-alpha-D-glucose + caffeate -> UDP + 1-O-caffeoyl-beta-D-glucose (glucosylation at 15% the rate of cinnamate) [Shimizu 1984]; UDP-alpha-D-glucose + cinnamate -> UDP + 1-O-cinnamoyl-beta-D-glucose (best substrate; product: trans-isomer) [Shimizu 1984]; UDP-alpha-D-glucose + cinnamate -> UDP + 1-O-cinnamoyl-beta-D-glucose (trans-cinnamate; product: trans-isomer) [Shimizu 1984]; UDP-alpha-D-glucose + ferulate -> UDP + 1-O-feruloyl-beta-D-glucose (glucosylation at 27% the rate of cinnamate) [Shimizu 1984]; UDP-glucose + 4-hydroxy-3-methoxycinnamate -> UDP + 4-hydroxy-3-methoxycinnamoyl beta-D-glucoside (glucosylation at 35% the rate of cinnamate) [Shimizu 1984]; UDP-glucose + benzoate -> UDP + benzoyl-beta-D-glucoside (glucosylation at 71% the rate of cinnamate) [Shimizu 1984]; UDP-glucose + o-coumarate -> UDP + o-coumaroyl beta-D-glucose (glucosylation at 52% the rate of cinnamate) [Shimizu 1984]; UDP-glucose + p-coumarate -> UDP + p-coumaroyl-D-glucose (the glucosyl-group is introduced exclusively into the carboxyl-group) [Shimizu 1984]; UDP-glucose + p-coumarate -> UDP + p-coumaroyl-D-glucose (glucosylation at 57% the rate of cinnamate) [Shimizu 1984]; UDP-glucose + trans-cinnamate -> UDP + trans-cinnamoyl beta-D-glucoside [Shimizu 1984]
Metals and ions in Ipomoea batatas: no activation by MgCl2, CaCl2 or MnCl2, 1 mM each [Shimizu 1984]
Inhibitors (-) in Ipomoea batatas: HgCl2 (strong) [Shimizu 1984]; no inhibition by MgCl2, CaCl2, MnCl2, chlorogenic acid (1 mM each) [Shimizu 1984]; p-chloromercuribenzoate [Shimizu 1984]
KM in Ipomoea batatas: 0.1 mM for UDP-glucose [Shimizu 1984]; 0.2 mM for trans-cinnamate [Shimizu 1984]
Specific activity in Ipomoea batatas: 70.1 µmol/min/mg [Shimizu 1984]
Localisation in Ipomoea batatas: soluble [Shimizu 1984]
Source tissue in Ipomoea batatas: root [Shimizu 1984]
Molecular weight in Ipomoea batatas: 45000 Da (gel filtration) [Shimizu 1984]
pH optimum in Ipomoea batatas: 5.8 [Shimizu 1984]
Temperature optimum in Ipomoea batatas: 30 °C (assay at) [Shimizu 1984]
Stability in Ipomoea batatas: freezing inactivates, sorbitol stabilizes [Shimizu 1984]; PMSF and 2-mercaptoethanol stabilize during purification [Shimizu 1984]; sorbitol, 10%, stabilizes during storage [Shimizu 1984]
Storage in Ipomoea batatas: -20°C, 10% sorbitol, about 10% loss of activity within 30 days [Shimizu 1984]; sorbitol, 10%, stabilizes during storage [Shimizu 1984]
Purification in Ipomoea batatas: partial [Shimizu 1984]
Natural substrates and products in Vanilla planifolia: UDP-alpha-D-glucose + cinnamate -> UDP + 1-O-cinnamoyl-beta-D-glucose (enzyme of benzoate metabolism) [Funk 1992, Funk 1990]
Substrates and products in Vanilla planifolia: UDP-alpha-D-glucose + cinnamate -> UDP + 1-O-cinnamoyl-beta-D-glucose [Funk 1992]; UDP-glucose + 4-methoxycinnamate -> UDP + 4-methoxycinnamoyl beta-D-glucose (best substrate) [Funk 1992, Funk 1990]; UDP-alpha-D-glucose + cinnamate -> UDP + 1-O-cinnamoyl-beta-D-glucose (glucosylation at 8% the rate of 4-methoxycinnamate) [Funk 1990]; UDP-alpha-D-glucose + ferulate -> UDP + 1-O-feruloyl-beta-D-glucose (glucosylation 26% the rate of 4-methoxycinnamate) [Funk 1990]; UDP-glucose + 3,4,5-trimethoxycinnamate -> UDP + 3,4,5-trimethoxycinnamoyl beta-D-glucoside (glucosylation at 84% the rate of 4-methoxycinnamate) [Funk 1990]; UDP-glucose + 3,4-dimethoxycinnamate -> UDP + 3,4-dimethoxycinnamoyl beta-D-glucose (glucosylation at 78% the rate of 4-methoxycinnamate) [Funk 1990]; UDP-glucose + 3-methoxycinnamate -> UDP + 3-methoxycinnamoyl beta-D-glucoside (glucosylation at 52% the rate of 4-methoxycinnamate) [Funk 1990]; UDP-glucose + isoferulic acid -> UDP + isoferuloyl beta-D-glucose (glucosylation at 46% the rate of 4-methoxycinnamate) [Funk 1990]; UDP-glucose + p-coumarate -> UDP + p-coumaroyl-D-glucose (glucosylation at 43% the rate of 4-methoxycinnamate) [Funk 1990]; UDP-glucose + sinapic acid -> UDP + sinapoyl beta-D-glucose (glucosylation at 6.5% the rate of 4-methoxycinnamate) [Funk 1990]
Specific activity in Vanilla planifolia: 0.0279 µmol/min/mg [Funk 1990]
Source tissue in Vanilla planifolia: cell suspension culture [Funk 1992, Funk 1990]
Temperature optimum in Vanilla planifolia: 30 °C (assay at) [Funk 1990]
Purification in Vanilla planifolia: partial [Funk 1990]
Substrates and products in Verbesina caracasana: UDP-alpha-D-glucose + cinnamate -> UDP + 1-O-cinnamoyl-beta-D-glucose [Vitali 1999]; UDP-glucose + 2,3-dimethoxybenzyl alcohol -> UDP + 2,3-dimethoxybenzyl beta-D-glucoside [Vitali 1999]; UDP-glucose + 2,4-dimethoxybenzyl alcohol -> UDP + 2,4-dimethoxybenzyl beta-D-glucose [Vitali 1999]; UDP-glucose + 2,4-dimethoxycinnamate -> UDP + 2,4-dimethoxycinnamoyl beta-D-glucoside [Vitali 1999]; UDP-glucose + 2,5-dimethoxybenzyl alcohol -> UDP + 2,5-dimethoxybenzyl beta-D-glucose [Vitali 1999]; UDP-glucose + 2,5-dimethoxycinnamate -> UDP + 2,5-dimethoxycinnamoyl beta-D-glucose [Vitali 1999]; UDP-glucose + 2,6-dimethoxycinnamate -> UDP + 2,6-dimethoxycinnamoyl beta-D-glucoside [Vitali 1999]; UDP-glucose + 2-methoxycinnamate -> UDP + 2-methoxycinnamoyl beta-D-glucoside [Vitali 1999]; UDP-glucose + 3,4-dimethoxybenzyl alcohol -> UDP + 3,4-dimethoxybenzyl beta-D-glucose [Vitali 1999]; UDP-glucose + 3,4-dimethoxycinnamate -> UDP + 3,4-dimethoxycinnamoyl beta-D-glucose [Vitali 1999]; UDP-glucose + 3,5-dimethoxycinnamate -> UDP + 3,5-dimethoxycinnamoyl beta-D-glucoside [Vitali 1999]
Source tissue in Verbesina caracasana: cell suspension culture [Vitali 1999]

Enzyme: EC 2.4.1.177: cinnamate beta-D-glucosyltransferase.
Synonyms: FaGT2, UDPG:t-cinnamate glucosyltransferase, uridine diphosphoglucose-cinnamate glucosyltransferase
KEGG pathways: Biosynthesis of secondary metabolites; Flavone and flavonol biosynthesis; Phenylpropanoid biosynthesis
MetaCyc pathways: benzoyl-beta-D-glucopyranose biosynthesis; cinnamate esters biosynthesis; flavonol acylglucoside biosynthesis III - quercetin derivatives; galloylated catechin biosynthesis; pentagalloylglucose biosynthesis; phenylpropanoid volatiles glycoconjugation (tomato); quercetin gentiotetraside biosynthesis; quercetin glucoside biosynthesis (Allium); quercetin glycoside biosynthesis (Arabidopsis); quercetin triglucoside biosynthesis; rutin biosynthesis; salicylate glucosides biosynthesis III; sinapate ester biosynthesis
Protein in Fragaria x ananassa: GT2 (Q66PF4) (FaGT2 gene; cv Calypso or Elsanta, strawberry. Gene encoding the enzyme in strawberry. The expression of the FaGT2 gene is negatively regulated by auxin. Expression of the FaGT2 gene is induced by oxidative stress treatment in both strawberry fruit and strawberry cell cultures.) [Lunkenbein 2006]; studied in [Landmann 2007]; GT2 (Q66PF4) (i.e. Fragaria chiloensis x Fragaria virginiana) [Gottardi 2017]; GT5 (Q2V6K1), GT2 (Q66PF4) (GT5 (Q2V6K1): i.e. Fragaria chiloensis x Fragaria virginiana, cv. Elsanta; GT2 (Q66PF4): i.e. Fragaria chiloensis x Fragaria virginiana, cv. Elsanta) [Schulenburg 2016]
Names used in Fragaria x ananassa: FaGT2 [Lunkenbein 2006, Landmann 2007, Gottardi 2017, Schulenburg 2016]; UDP-glucose:cinnamate glucosyltransferase [Gottardi 2017]; FaGT5 [Schulenburg 2016]
Protein in Fragaria vesca: A0A2U9N624 (cv. Yellow Wonder) [Schulenburg 2016]
Names used in Fragaria vesca: FvGT2 [Schulenburg 2016]
Protein in Rubus idaeus: A0A2U9N6D2 (cv. Tulameen) [Schulenburg 2016]
Names used in Rubus idaeus: RiGT2 [Schulenburg 2016]
Protein in Ipomoea batatas: sweet potato, Lam cv. Norin 1 [Shimizu 1984]
Protein in Vanilla planifolia: Andr. [Funk 1992, Funk 1990]
Protein in Verbesina caracasana: studied in [Vitali 1999]

References:
[Vitali 1999] Vitali, A.; Monache, G.; Zappia, G.; Misiti, D.; Gacs-Baitz, E.; Botta, B. beta-glucosyltransferase in cell cultures of Verbesina caracasana (1999), Heterocycles, 50, 721-730.
[Funk 1992] Funk, C.; Brodelius, P.E. Phenylpropanoid metabolism in suspension cultures of Vanilla planifolia Andr. IV. Induction of vanillic acid formation (1992), Plant Physiol., 99, 256-262.
[Funk 1990] Funk, C.; Brodelius, P.E. Phenylpropanoid metabolism in suspension cultures of Vanilla planifolia Andr. III. Conversion of 4-methoxycinnamic acids into 4-hydroxybenzoic acids (1990), Plant Physiol., 94, 102-108.
[Shimizu 1984] Shimizu, T.; Kojima, M. Partial purification and characterization of UDPG:t-cinnamate glucosyltransferase in the root of sweet potato, Ipomoea batatas Lam (1984), J. Biochem., 95, 205-212.
[Lunkenbein 2006] Lunkenbein, S.; Bellido, M.; Aharoni, A.; Salentijn, E.M.; Kaldenhoff, R.; Coiner, H.A.; Munoz-Blanco, J.; Schwab, W. Cinnamate metabolism in ripening fruit. Characterization of a UDP-glucose:cinnamate glucosyltransferase from strawberry (2006), Plant Physiol., 140, 1047-1058.
[Landmann 2007] Landmann, C.; Fink, B.; Schwab, W. FaGT2: a multifunctional enzyme from strawberry (Fragaria x ananassa) fruits involved in the metabolism of natural and xenobiotic compounds (2007), Planta, 226, 417-428.
[Gottardi 2017] Gottardi, M.; Gruen, P.; Bode, H.B.; Hoffmann, T.; Schwab, W.; Oreb, M.; Boles, E. Optimisation of trans-cinnamic acid and hydrocinnamyl alcohol production with recombinant Saccharomyces cerevisiae and identification of cinnamyl methyl ketone as a by-product (2017), FEMS Yeast Res., 17, fox091 .
[Schulenburg 2016] Schulenburg, K.; Feller, A.; Hoffmann, T.; Schecker, J.H.; Martens, S.; Schwab, W. Formation of beta-glucogallin, the precursor of ellagic acid in strawberry and raspberry (2016), J. Exp. Bot., 67, 2299-2308 .